Pathway figure: Role of glycolysis in NPC self-renewal
Paper: Regulation of Nephron Progenitor Cell Self-Renewal by Intermediary Metabolism. Jiao Liu, et al. J Am Soc Nephrol. 2017 Nov;28(11):3323-3335. PMC5661282, F9
Possible Homo sapiens genes, matched automatically to the figure's text: FGF9, BMP7, IGF1, IGF2, SIX2, CITED1

Caption: Role of glycolysis in NPC self-renewal. (A) Schematic illustration of NPC fate specification by glycolysis. Per our model, we propose a high glycolysis flux is an essential mediator of PI3K signaling–driven NPC self-renewal. Stimulation of PI3K/Akt signaling increases glycolysis (green box arrow). High glycolysis flux in self-renewing NPCs may inhibit Wnt-induced differentiation that occurs on glycolysis inhibition. MAPK, cMyc, and mTOR signaling are also known stimulators of glycolysis and may contribute to the glycolysis flux (not tested in this study), denoted by blue arrows. (B) Both PI3K and glycolysis downregulation switches the NPC to a Wnt-dependent differentiation program in embryonic kidneys. As PI3K inhibition results in decreased glycolysis, we posit that the PI3K pathway potentiates NPC renewal by promoting glycolysis.
